SenA, Selenoneine synthase (MITE MITE0000279; uniprot UPI000781CA7D, genpept CAN7372359.1)

Cofactors: Fe
Fe(II)- and O₂-dependent nonhaem iron enzyme; homologue of ergothioneine sulfoxide synthase EgtB. Catalyses oxidative C–Se bond formation between hercynine and SeGlcNAc via a selenoxide intermediate that spontaneously eliminates to yield selenoneine and 2-acetamidoglucal.

Reaction 1: other. Oxidative C–Se bond formation between hercynine and SeGlcNAc, yielding a selenoxide intermediate (GlcNAc-SEN=O) that spontaneously undergoes selenoxide elimination to produce selenoneine and 2-acetamidoglucal (2AG).
  C[N+](C)(C)[C@@H](Cc1cnc[nH]1)C(=O)[O-] => CC(=O)N[C@@H]1[C@@H](O)[C@H](O)[C@@H](CO)O[C@H]1[Se](=O)c1ncc(C[C@@H](C(=O)[O-])[N+](C)(C)C)[nH]1 (hercynine + SeGlcNAc → Product: selenoneine + 2-acetamidoglucal (2AG)) [intermediate]
  reaction SMARTS: [#6:1]1:[#7:5]:[#6:4](-[#6:6]\[#6@:7](-[#7;+:11](-[#6:14])(-[#6:13])-[#6:12])-[#6:8](-[#8:10])=[#8:9]):[#6:3]:[#7:2]:1>>[#6]-[#6](-[#7]/[#6@]1-[#6@](\[#34](-[#6:1]2:[#7:5]:[#6:4](-[#6:6]\[#6@:7](-[#7;+:11](-[#6:13])(-[#6:12])-[#6:14])-[#6:8](-[#8:10])=[#8:9]):[#6:3]:[#7:2]:2)=[#8])-[#8]-[#6@](\[#6]-[#8])-[#6@@](/[#8])-[#6@@]-1\[#8])=[#8]
  evidence: Heterologous expression, In vitro assay, Site-directed mutagenesis; doi:10.1038/s41586-022-05174-2

References: doi:10.1038/s41586-022-05174-2, doi:10.1016/j.ijbiomac.2023.128428